Curated chemical-gene interactions, Comparative Toxicogenomics Database
Organism: Bos taurus

The compound binds to protein:
- AR (PMID 10435283)

Compound: 3,4-dichloroaniline (MeSH C014464)
